MNXR115591: 4-aminobenzoate hydroxylase

Reaction: NAD(P) + CO2 + 4-aminophenol + H2O = NAD(P)H + 4-aminobenzoate + O2
Not balanced or not checked.
Compounds:
- NAD(P) (MNXM137; metacycM:NAD-P-OR-NOP), C21H25N7O14P2*, charge -1, SMILES [*]O[C@@H]1[C@H](O)[C@@H](COP(=O)([O-])OP(=O)([O-])OC[C@H]2O[C@@H]([N+]3=CC=CC(C(N)=O)=C3)[C@H](O)[C@@H]2O)O[C@H]1N1C=NC2=C(N)N=CN=C21
- CO2 (MNXM13; chebi:16526), CO2, charge 0, SMILES O=C=O
- 4-aminophenol (MNXM1712; chebi:17602), C6H7NO, charge 0, SMILES NC1=CC=C(O)C=C1
- H2O (WATER; mnx:WATER), H2O, charge 0, SMILES [H]O[H]
- NAD(P)H (MNXM162231; metacycM:NADH-P-OR-NOP), C21H26N7O14P2*, charge -2, SMILES [*]O[C@@H]1[C@H](O)[C@@H](COP(=O)([O-])OP(=O)([O-])OC[C@H]2O[C@@H](N3C=CCC(C(N)=O)=C3)[C@H](O)[C@@H]2O)O[C@H]1N1C=NC2=C1N=CN=C2N
- 4-aminobenzoate (MNXM421; chebi:17836), C7H6NO2, charge -1, SMILES NC1=CC=C(C(=O)[O-])C=C1
- O2 (MNXM735438; chebi:15379), O2, charge 0, SMILES O=O
EC numbers: 1.14.13.27 (4-aminobenzoate 1-monooxygenase)

The same reaction in each source database:
- MetaCyc 4-AMINOBENZOATE-1-MONOOXYGENASE-RXN: 4-aminobenzoate + dioxygen + NAD(P)H + 2 H+ => 4-aminophenol + CO2 + H2O + NAD(P)+
- ModelSEED rxn18920 (4-aminobenzoate hydroxylase; 4-AMINOBENZOATE-1-MONOOXYGENASE-RXN.c; 4-aminobenzoate 1-monooxygenase; 4-aminobenzoate monooxygenase; 4-aminobenzoate,NAD(P)H:oxygen oxidoreductase (1-hydroxylating, decarboxylating)): O2 + 2 H+ + ABEE + NADH-P-OR-NOP = H2O + CO2 + p-Aminophenol + NAD-P-OR-NOP
